Reaction: 13-methyl-tetra-decanoyl-ACP + NADP(+) = 13-methyl-trans-tetra-dec-2-enoyl-ACP + NADPH
Not balanced or not checked.
Compounds:
- 13-methyl-tetra-decanoyl-ACP (MNXM1091611; biggM:13mtdACP)
- NADP(+) (MNXM5; chebi:58349), C21H25N7O17P3, charge -3, SMILES NC(=O)C1=CC=C[N+]([C@@H]2O[C@H](COP(=O)([O-])OP(=O)([O-])OC[C@H]3O[C@@H](N4C=NC5=C4N=CN=C5N)[C@H](OP(=O)([O-])[O-])[C@@H]3O)[C@@H](O)[C@H]2O)=C1
- 13-methyl-trans-tetra-dec-2-enoyl-ACP (MNXM1091612; biggM:13mttd2eACP)
- NADPH (MNXM738702; chebi:57783), C21H26N7O17P3, charge -4, SMILES NC(=O)C1=CN([C@@H]2O[C@H](COP(=O)([O-])OP(=O)([O-])OC[C@H]3O[C@@H](N4C=NC5=C4N=CN=C5N)[C@H](OP(=O)([O-])[O-])[C@@H]3O)[C@@H](O)[C@H]2O)C=CC1

The same reaction in each source database:
- BiGG: Nicotinamide adenine dinucleotide phosphate + 13-methyl-tetra-decanoyl-ACP = H+ + Nicotinamide adenine dinucleotide phosphate - reduced + 13-methyl-trans-tetra-dec-2-enoyl-ACP

Names: 13-methyl-trans-tetra-dec-2-enoyl-ACP NAD oxidoreductase A-specific

Source identifiers: BiGG 13MTTDAO
MetaNetX MNXR153793
